Prkce, protein kinase C, epsilon (Rattus norvegicus)
====================================================

Lipid-related gene in the LIPID MAPS Proteome Database (LMP012581). Gene ID 29340. UniProt P09216.

Synonyms: Pkce;
Map Location: 6q12
EC Number: 2.7.11.13
Summary: has phospholipid and diacylglycerol-dependent activity; plays a role in ouabain induced Na+/K+-ATPase mediated signal transduction in cardiac myocytes [RGD, Feb 2006]
Catalytic Activity: ATP + a protein = ADP + a phosphoprotein.
Enzyme Regulation: Novel PKCs (PRKCD, PRKCE, PRKCH and PRKCQ) are calcium-insensitive, but activated by diacylglycerol (DAG) and phosphatidylserine. Three specific sites; Thr-566 (activation loop of the kinase domain), Thr-710 (turn motif) and Ser-729 (hydrophobic region), need to be phosphorylated for its full activation.
Function: Calcium-independent, phospholipid- and diacylglycerol (DAG)-dependent serine/threonine-protein kinase that plays essential roles in the regulation of multiple cellular processes linked to cytoskeletal proteins, such as cell adhesion, motility, migration and cell cycle, functions in neuron growth and ion channel regulation, and is involved in immune response, cancer cell invasion and regulation of apoptosis. Mediates cell adhesion to the extracellular matrix via integrin-dependent signaling, by mediating angiotensin-2-induced activation of integrin beta-1 (ITGB1) in cardiac fibroblasts. Phosphorylates MARCKS, which phosphorylates and activates PTK2/FAK, leading to the spread of cardiomyocytes. Involved in the control of the directional transport of ITGB1 in mesenchymal cells by phosphorylating vimentin (VIM), an intermediate filament (IF) protein. In epithelial cells, associates with and phosphorylates keratin-8 (KRT8), which induces targeting of desmoplakin at desmosomes and regulates cell-cell contact. Phosphorylates IQGAP1, which binds to CDC42, mediating epithelial cell-cell detachment prior to migration. During cytokinesis, forms a complex with YWHAB, which is crucial for daughter cell separation, and facilitates abscission by a mechanism which may implicate the regulation of RHOA. In cardiac myocytes, regulates myofilament function and excitation coupling at the Z-lines, where it is indirectly associated with F-actin via interaction with COPB1. During endothelin-induced cardiomyocyte hypertrophy, mediates activation of PTK2/FAK, which is critical for cardiomyocyte survival and regulation of sarcomere length. Plays a role in the pathogenesis of dilated cardiomyopathy via persistent phosphorylation of troponin I (TNNI3). Involved in nerve growth factor (NFG)-induced neurite outgrowth and neuron morphological change independently of its kinase activity, by inhibition of RHOA pathway, activation of CDC42 and cytoskeletal rearrangement. May be involved in presynaptic facilitation by mediating phorbol ester-induced synaptic potentiation. Phosphorylates gamma-aminobutyric acid receptor subunit gamma-2 (GABRG2), which reduces the response of GABA receptors to ethanol and benzodiazepines and may mediate acute tolerance to the intoxicating effects of ethanol. Upon PMA treatment, phosphorylates the capsaicin- and heat-activated cation channel TRPV1, which is required for bradykinin-induced sensitization of the heat response in nociceptive neurons. Is able to form a complex with PDLIM5 and N-type calcium channel, and may enhance channel activities and potentiates fast synaptic transmission by phosphorylating the pore-forming alpha subunit CACNA1B (CaV2.2). Downstream of TLR4, plays an important role in the lipopolysaccharide (LPS)-induced immune response by phosphorylating and activating TICAM2/TRAM, which in turn activates the transcription factor IRF3 and subsequent cytokines production. In differentiating erythroid progenitors, is regulated by EPO and controls the protection against the TNFSF10/TRAIL- mediated apoptosis, via BCL2. May be involved in the regulation of the insulin-induced phosphorylation and activation of AKT1. {ECO:0000269 PubMed:11278835, ECO:0000269 PubMed:12665800, ECO:0000269 PubMed:17157309}.
Ptm: Phosphorylation on Thr-566 by PDPK1 triggers autophosphorylation on Ser-729. Phosphorylation in the hinge domain at Ser-350 by MAPK11 or MAPK14, Ser-346 by GSK3B and Ser- 368 by autophosphorylation is required for interaction with YWHAB (By similarity)
Similarity: Belongs to the protein kinase superfamily. AGC Ser/Thr protein kinase family. PKC subfamily
Similarity: Contains 1 AGC-kinase C-terminal domain
Similarity: Contains 1 C2 domain. {ECO:0000255 PROSITE- ProRule:PRU00041}.
Similarity: Contains 1 protein kinase domain
Similarity: Contains 2 phorbol-ester/DAG-type zinc fingers
Subcellular Location: Cytoplasm . Cytoplasm, cytoskeleton {ECO:0000250}. Cell membrane . Cytoplasm, perinuclear region . Nucleus . Note=Translocated to plasma membrane in epithelial cells stimulated by HGF. Associated with the Golgi at the perinuclear site in pre-passage fibroblasts. In passaging cells, translocated to the cell periphery. Translocated to the nucleus in PMA-treated cells (By similarity)
Subunit: Interacts with DGKQ, STAT3 and YWHAB (By similarity). Forms a ternary complex with TRIM63 and GN2BL1. Can form a complex with PDLIM5 and N-type calcium channel. Interacts with COPB1. {ECO:0000250, ECO:0000269 PubMed:12665800, ECO:0000269 PubMed:15596539, ECO:0000269 PubMed:9360998}.
KEGG pathways: cGMP-PKG signaling pathway; Fc epsilon RI signaling pathway; Fc gamma R-mediated phagocytosis; Inflammatory mediator regulation of TRP channels; MicroRNAs in cancer; Tight junction; Type II diabetes mellitus; Vascular smooth muscle contraction
GO function: actin monomer binding (ISS); ATP binding (IEA); calcium-independent protein kinase C activity (IEA); metal ion binding (IEA); protein kinase binding (IPI); receptor binding (IPI); SH3 domain binding (IPI)
GO process: cell adhesion (IEA); cell cycle (IEA); cell division (IEA); intracellular signal transduction (IDA); lipopolysaccharide-mediated signaling pathway (ISS); negative regulation of apoptotic process (IMP); negative regulation of mitochondrial calcium ion concentration (IMP); negative regulation of mitochondrial membrane potential (IMP); negative regulation of release of sequestered calcium ion into cytosol (IMP); positive regulation of actin filament polymerization (ISS); positive regulation of cytokinesis (ISS); positive regulation of epithelial cell migration (ISS); positive regulation of fibroblast migration (ISS); positive regulation of wound healing (ISS); TRAM-dependent toll-like receptor 4 signaling pathway (ISS)
GO component: cell periphery (ISS); cytoskeleton (IEA); cytosol (IDA); Golgi membrane (IDA); nucleus (IEA); perinuclear region of cytoplasm (ISS); plasma membrane (IDA)
Domains: AGC-kinase, C-terminal; C2 domain; Diacylglycerol/phorbol-ester binding; Protein kinase C, delta/epsilon/eta/theta types; Protein kinase C, epsilon; Protein kinase C-like, phorbol ester/diacylglycerol-binding domain; Protein kinase domain; Protein kinase, ATP binding site; Protein kinase, C-terminal; Protein kinase-like domain; Serine/threonine-protein kinase, active site; Serine/threonine/dual specificity protein kinase, catalytic domain